Left side:
- (+)-malbrancheamide B [(+)-malbrancheamide B(1+)]: CHEBI:145677; formula C21H25ClN3O, charge 1; SMILES CC1(C)c2[nH]c3cc(Cl)ccc3c2C[C@@]23C[NH+]4CCC[C@]4(C[C@@H]12)C(=O)N3
- bromide: CHEBI:15858; formula Br, charge -1; SMILES [Br-]
- FADH2 [FADH2(2−)]: CHEBI:58307; formula C27H33N9O15P2, charge -2; SMILES Cc1cc2c(cc1C)N(C[C@H](O)[C@H](O)[C@H](O)COP(=O)([O-])OP(=O)([O-])OC[C@H]1O[C@@H](n3cnc4c(N)ncnc43)[C@H](O)[C@@H]1O)c1[nH]c(=O)[nH]c(=O)c1N2
- O2 [dioxygen]: CHEBI:15379; formula O2, charge 0; SMILES O=O
Right side:
- (+)-malbrancheamide D [(+)-malbrancheamide D(1+)]: CHEBI:145929; formula C21H24BrClN3O, charge 1; SMILES CC1(C)c2[nH]c3cc(Cl)c(Br)cc3c2C[C@@]23C[NH+]4CCC[C@]4(C[C@@H]12)C(=O)N3
- FAD [FAD(3−)]: CHEBI:57692; formula C27H30N9O15P2, charge -3; SMILES Cc1cc2nc3c(=O)[n-]c(=O)nc-3n(C[C@H](O)[C@H](O)[C@H](O)COP(=O)([O-])OP(=O)([O-])OC[C@H]3O[C@@H](n4cnc5c(N)ncnc54)[C@H](O)[C@@H]3O)c2cc1C
- 2 x H2O [water]: CHEBI:15377; formula H2O, charge 0; SMILES O
Reaction SMILES (left to right): [H][C@@]12C[C@]34CCC[NH+]3C[C@@]1(CC1=C(NC3=CC(Cl)=CC=C31)C2(C)C)NC4=O.[Br-].CC1=CC2=C(C=C1C)N(C[C@H](O)[C@H](O)[C@H](O)COP(=O)([O-])OP(=O)([O-])OC[C@H]1O[C@@H](N3C=NC4=C3N=CN=C4N)[C@H](O)[C@@H]1O)C1=C(N2)C(=O)NC(=O)N1.O=O>>[H][C@@]12C[C@]34CCC[NH+]3C[C@@]1(CC1=C(NC3=CC(Cl)=C(Br)C=C31)C2(C)C)NC4=O.CC1=CC2=C(C=C1C)N(C[C@H](O)[C@H](O)[C@H](O)COP(=O)([O-])OP(=O)([O-])OC[C@H]1O[C@@H](N3C=NC4=C3N=CN=C4N)[C@H](O)[C@@H]1O)C1=NC(=O)[N-]C(=O)C1=N2.[H]O[H].[H]O[H]
Status: approved, chemically balanced.

Enzymes curated in Swiss-Prot (1 proteins, 1 organisms):
- Malbranchea aurantiaca: malA, Flavin-dependent halogenase malA (L0E155; physiological direction left-to-right; experimental; PMID:28777910)

Literature: PMID:28777910

These participants make up RHEA:62728: (+)-malbrancheamide B + bromide + FADH2 + O2 = (+)-malbrancheamide D + FAD + 2 H2O
